LRCH3
Organism: Homo sapiens
Identifier: Q96II8
Protein name: DISP complex protein LRCH3

Regulation collected from pathway and interaction resources:
1. Signalling regulators without a cited paper, each acts on LRCH3: CDK2 [HPRD, PhosphoSite, iPTMnet, phosphoELM]
2. AR (Androgen receptor) regulates transcription of LRCH3 [HTRIdb; PMID 20610535]
3. ESR1 (Estrogen receptor) regulates transcription of LRCH3 [HTRIdb; PMID 18414489]
4. Phosphorylation at Ser419 by CDK2 [HPRD, PhosphoSite, phosphoELM]
5. Binding partners, no direction known: DOCK7 [HINT, IntAct; PMID 24255178, 29467281, 33961781, 35271311]; MYO6 [HINT, IntAct; PMID 29467281, 35271311]; PIH1D1 [HINT, HuRI; PMID 33961781]

Intercellular roles and location: intracellular, secreted, transmembrane, transmembrane predicted